Organism: Homo sapiens
Source: GO Intercell, mainclass

Members (1387):
- A0A0B4J1T7, A0A0G2JNH3, A0A286YEU6, A0A2R8Y4L6, A0A2R8YEH3, ABCA1, ABCA7, ABCC8, ABCC9, ACKR1, ACKR2, ACKR3, ACKR4, ACVR1, ACVR1B, ACVR1C, ACVR2A, ACVR2B, ACVRL1, ADCYAP1R1, ADGRA1, ADGRA2, ADGRA3, ADGRB1, ADGRB2, ADGRB3, ADGRD1, ADGRD2, ADGRE1, ADGRE2, ADGRE3, ADGRE4P, ADGRE5, ADGRF1, ADGRF2P, ADGRF3, ADGRF4, ADGRF5, ADGRG1, ADGRG2, ADGRG3, ADGRG4, ADGRG5, ADGRG6, ADGRG7, ADGRL1, ADGRL2, ADGRL3, ADGRL4, ADGRV1
- ADORA1, ADORA2A, ADORA2B, ADORA3, ADRA1A, ADRA1B, ADRA1D, ADRA2A, ADRA2B, ADRA2C, ADRB1, ADRB2, ADRB3, AGER, AGTR1, AGTR2, AGTRAP, ALK, ALKAL1, ALKAL2, AMHR2, ANGPT4, ANTXR1, ANTXR2, ANTXRL, ANXA9, APLNR, AREG, AVPR1A, AVPR1B, AVPR2, AXL, B9D1, BCAM, BDKRB1, BDKRB2, BMPR1A, BMPR1B, BMPR2, BRS3, BTC, C17orf99, C3AR1, C5AR1, C5AR2, CACNG2, CACNG3, CACNG4, CACNG5, CACNG7
- CACNG8, CALCR, CALCRL, CASR, CCKAR, CCKBR, CCR1, CCR10, CCR2, CCR3, CCR4, CCR5, CCR6, CCR7, CCR8, CCR9, CCRL2, CD14, CD160, CD200R1, CD247, CD27, CD300A, CD300C, CD300E, CD300H, CD300LB, CD300LD, CD300LF, CD300LG, CD3D, CD3E, CD3G, CD4, CD44, CD69, CD7, CD72, CD74, CD79A, CD79B, CDK5, CELSR1, CELSR2, CELSR3, CHMP6, CHRFAM7A, CHRM1, CHRM2, CHRM3
- CHRM4, CHRM5, CHRNA1, CHRNA10, CHRNA2, CHRNA3, CHRNA4, CHRNA5, CHRNA6, CHRNA7, CHRNA9, CHRNB1, CHRNB2, CHRNB3, CHRNB4, CHRND, CHRNE, CHRNG, CLDN3, CLDN4, CLEC12A, CLEC1A, CLEC1B, CLEC2D, CLEC4A, CLEC4M, CMKLR1, CMKLR2, CNIH2, CNIH3, CNR1, CNR2, CNTFR, CR1, CR2, CRCP, CRH, CRHBP, CRHR1, CRHR2, CRIM1, CRLF1, CRLF2, CSF1R, CSF2RA, CSF2RB, CSF3R, CTSH, CX3CR1, CXCR1
- CXCR2, CXCR3, CXCR4, CXCR5, CXCR6, CYSLTR1, CYSLTR2, DAPK1, DCC, DDR1, DDR2, DGKQ, DNER, DRD1, DRD2, DRD3, DRD4, DRD5, EBI3, EDA2R, EDAR, EDNRA, EDNRB, EFEMP1, EFNA3, EFNA4, EFNA5, EFNB2, EFNB3, EGF, EGFR, ELOVL4, ENG, EPGN, EPHA1, EPHA10, EPHA2, EPHA3, EPHA4, EPHA5, EPHA6, EPHA7, EPHA8, EPHB1, EPHB2, EPHB3, EPHB4, EPHB6, EPOR, ERBB2
- ERBB3, ERBB4, EREG, ERRFI1, EVI2A, F2R, F2RL1, F2RL2, F2RL3, F3, FAS, FBXW7-AS1, FCAMR, FCER1A, FCER1G, FCER2, FCGR1A, FCGR1BP, FCGR2A, FCGR2B, FCGR2C, FCGR3A, FCGR3B, FCMR, FCRL1, FCRL2, FCRL3, FCRL4, FCRL5, FCRL6, FCRLA, FCRLB, FFAR1, FFAR2, FFAR3, FFAR4, FGFR1, FGFR2, FGFR3, FGFR4, FGFRL1, FLT1, FLT3, FLT4, FPR1, FPR2, FPR3, FSHR, FZD1, FZD10
- FZD2, FZD3, FZD4, FZD5, FZD6, FZD7, FZD8, FZD9, GABBR1, GABBR2, GABRA1, GABRA2, GABRA3, GABRA4, GABRA5, GABRA6, GABRB1, GABRB2, GABRB3, GABRD, GABRE, GABRG1, GABRG2, GABRG3, GABRP, GABRQ, GABRR1, GABRR2, GABRR3, GAL, GALR1, GALR2, GALR3, GCGR, GFRA1, GFRA2, GFRA3, GFRA4, GFRAL, GHR, GHRHR, GHSR, GIPR, GLP1R, GLP2R, GLRA1, GLRA2, GLRA3, GLRB, GNAT2
- GNRHR, GNRHR2, GP1BA, GP1BB, GP6, GPBAR1, GPER1, GPR101, GPR119, GPR12, GPR132, GPR135, GPR139, GPR141, GPR142, GPR143, GPR146, GPR148, GPR149, GPR15, GPR150, GPR151, GPR152, GPR153, GPR156, GPR157, GPR158, GPR160, GPR161, GPR162, GPR17, GPR171, GPR173, GPR174, GPR176, GPR179, GPR18, GPR182, GPR183, GPR19, GPR20, GPR21, GPR22, GPR25, GPR26, GPR27, GPR3, GPR31, GPR32, GPR32P1
- GPR33, GPR34, GPR35, GPR37, GPR37L1, GPR39, GPR4, GPR42, GPR45, GPR50, GPR52, GPR55, GPR6, GPR61, GPR62, GPR63, GPR65, GPR68, GPR75, GPR78, GPR82, GPR83, GPR84, GPR85, GPR87, GPR88, GPRC5A, GPRC5B, GPRC5C, GPRC5D, GPRC6A, GREM1, GRIA1, GRIA2, GRIA3, GRIA4, GRID1, GRID2, GRIK1, GRIK2, GRIK3, GRIK4, GRIK5, GRIN1, GRIN2A, GRIN2B, GRIN2C, GRIN2D, GRIN3A, GRIN3B
- GRM1, GRM2, GRM3, GRM4, GRM5, GRM6, GRM7, GRM8, GRPR, HAVCR2, HBEGF, HCAR1, HCAR2, HCAR3, HCRTR1, HCRTR2, HJV, HLA-DOA, HLA-DOB, HLA-DPA1, HLA-DQA1, HLA-DQA2, HLA-DQB1, HLA-DQB2, HLA-DRA, HLA-DRB1, HLA-DRB3, HMCN2, HPGD, HRH1, HRH2, HRH3, HRH4, HSPA1A, HTR1A, HTR1B, HTR1D, HTR1E, HTR1F, HTR2A, HTR2B, HTR2C, HTR3A, HTR3B, HTR3C, HTR3D, HTR3E, HTR4, HTR5A, HTR6
- HTR7, ICAM1, IFNAR1, IFNAR2, IFNGR1, IFNGR2, IFNLR1, IGF1, IGF1R, IGF2, IGF2R, IGSF6, IL10RA, IL10RB, IL11RA, IL12B, IL12RB1, IL12RB2, IL13RA1, IL13RA2, IL15RA, IL17RA, IL17RB, IL17RC, IL17RD, IL17RE, IL17REL, IL18R1, IL18RAP, IL1R1, IL1R2, IL1RAP, IL1RAPL2, IL1RL1, IL1RL2, IL20RA, IL20RB, IL21R, IL22RA1, IL22RA2, IL23R, IL27RA, IL2RA, IL2RB, IL2RG, IL31RA, IL3RA, IL4R, IL5RA, IL6R
- IL6ST, IL7R, IL9R, INPP5K, INSR, INSRR, INTS6, ITGA11, ITGA2, ITGAL, ITGB2, KCTD16, KDR, KIR2DL4, KIR2DS1, KIR2DS2, KIR2DS5, KIR3DL1, KIR3DS1, KISS1R, KIT, KLRB1, KLRC1, KLRC2, KLRC3, KLRC4, KLRD1, KLRF1, KLRK1, KREMEN1, KREMEN2, L1CAM, LAG3, LANCL1, LEPR, LGR4, LGR5, LGR6, LHCGR, LIFR, LILRA1, LILRA2, LILRA3, LILRA4, LILRA5, LILRA6, LILRB1, LILRB2, LILRB3, LILRB4
- LILRB5, LMBR1, LMBR1L, LPAR1, LPAR2, LPAR3, LPAR4, LPAR5, LPAR6, LRP5, LRP6, LRP8, LTB4R, LTB4R2, LTBP1, LTBP4, LTK, LY6E, LY6G6D, LY6H, LY6S, LYNX1, LYPD1, LYPD6, LYPD6B, LYVE1, M6PR, MARCO, MAS1, MAS1L, MC1R, MC2R, MC3R, MC4R, MC5R, MCHR1, MCHR2, MERTK, MET, MILR1, MINK1, MLNR, MPL, MR1, MRC1, MRGPRD, MRGPRE, MRGPRF, MRGPRG, MRGPRX1
- MRGPRX2, MRGPRX3, MRGPRX4, MST1R, MTNR1A, MTNR1B, MUSK, MYOT, NCR2, NFAM1, NGF, NGFR, NLRP6, NMBR, NMUR1, NMUR2, NOTCH1, NPBWR1, NPBWR2, NPC1, NPFFR1, NPFFR2, NPR1, NPR3, NPSR1, NPY, NPY1R, NPY2R, NPY4R, NPY4R2, NPY5R, NPY6R, NRG1, NRG3, NRP1, NRP2, NRXN2, NTRK1, NTRK2, NTRK3, NTSR1, NTSR2, OPN1LW, OPN1MW, OPN1MW2, OPN1MW3, OPN1SW, OPN3, OPN4, OPN5
- OPRD1, OPRK1, OPRL1, OPRM1, OR10A2, OR10A3, OR10A4, OR10A5, OR10A6, OR10A7, OR10AC1, OR10AD1, OR10AG1, OR10C1, OR10D3, OR10D4P, OR10G2, OR10G3, OR10G4, OR10G6, OR10G7, OR10G8, OR10G9, OR10H1, OR10H2, OR10H3, OR10H4, OR10H5, OR10J1, OR10J3, OR10J4, OR10J5, OR10J6P, OR10K1, OR10K2, OR10P1, OR10Q1, OR10R2, OR10S1, OR10T2, OR10V1, OR10W1, OR10X1, OR10Z1, OR11A1, OR11G2, OR11H1, OR11H12, OR11H2, OR11H4
- OR11H6, OR11H7, OR11L1, OR12D1, OR12D2, OR12D3, OR13A1, OR13C2, OR13C3, OR13C4, OR13C5, OR13C6P, OR13C7, OR13C8, OR13C9, OR13D1, OR13F1, OR13G1, OR13H1, OR13J1, OR14A16, OR14A2, OR14C36, OR14I1, OR14J1, OR14K1, OR14L1, OR1A1, OR1A2, OR1B1, OR1C1, OR1D2, OR1D4, OR1D5, OR1E1, OR1E2, OR1E3, OR1F1, OR1F12P, OR1F2P, OR1G1, OR1I1, OR1J1, OR1J2, OR1J4, OR1K1, OR1L1, OR1L3, OR1L4, OR1L6
- OR1L8, OR1M1, OR1N1, OR1N2, OR1P1, OR1Q1, OR1S1, OR1S2, OR2A1, OR2A12, OR2A14, OR2A2, OR2A25, OR2A4, OR2A5, OR2A7, OR2AE1, OR2AG1, OR2AG2, OR2AJ1, OR2AK2, OR2AP1, OR2AT4, OR2B11, OR2B2, OR2B3, OR2B6, OR2B8, OR2C1, OR2C3, OR2D2, OR2D3, OR2F1, OR2F2, OR2G2, OR2G3, OR2G6, OR2H1, OR2H2, OR2I1, OR2J1, OR2J2, OR2J3, OR2K2, OR2L13, OR2L2, OR2L3, OR2L5, OR2L8, OR2M2
- OR2M3, OR2M4, OR2M5, OR2M7, OR2S2, OR2T1, OR2T10, OR2T11, OR2T12, OR2T2, OR2T27, OR2T29, OR2T3, OR2T33, OR2T34, OR2T35, OR2T4, OR2T5, OR2T6, OR2T7, OR2T8, OR2V1, OR2V2, OR2W1, OR2W3, OR2W5P, OR2W6P, OR2Y1, OR2Z1, OR3A1, OR3A2, OR3A3, OR3A4P, OR4A15, OR4A16, OR4A47, OR4A4P, OR4A5, OR4A8, OR4B1, OR4C11, OR4C12, OR4C13, OR4C15, OR4C16, OR4C3, OR4C45, OR4C46, OR4C5, OR4C6
- OR4D1, OR4D10, OR4D11, OR4D2, OR4D5, OR4D6, OR4D9, OR4E1, OR4E2, OR4F15, OR4F17, OR4F21, OR4F3, OR4F4, OR4F5, OR4F6, OR4K1, OR4K13, OR4K14, OR4K15, OR4K17, OR4K2, OR4K3, OR4K5, OR4L1, OR4M1, OR4M2, OR4M2B, OR4N2, OR4N4, OR4N4C, OR4N5, OR4P4, OR4Q2, OR4Q3, OR4S1, OR4S2, OR4X1, OR4X2, OR51A2, OR51A4, OR51A7, OR51B2, OR51B4, OR51B5, OR51B6, OR51C1, OR51D1, OR51E1, OR51E2
- OR51F1, OR51F2, OR51G1, OR51G2, OR51H1, OR51I1, OR51I2, OR51J1, OR51L1, OR51M1, OR51Q1, OR51S1, OR51T1, OR51V1, OR52A1, OR52A4P, OR52A5, OR52B2, OR52B4, OR52B6, OR52D1, OR52E1, OR52E2, OR52E4, OR52E5, OR52E6, OR52E8, OR52H1, OR52I1, OR52I2, OR52J3, OR52K1, OR52K2, OR52L1, OR52L2P, OR52M1, OR52N1, OR52N2, OR52N4, OR52N5, OR52P1, OR52R1, OR52W1, OR52Z1P, OR56A1, OR56A3, OR56A4, OR56A5, OR56B1, OR56B2
- OR56B4, OR5A1, OR5A2, OR5AC1, OR5AC2, OR5AK2, OR5AK3P, OR5AL1, OR5AN1, OR5AP2, OR5AR1, OR5AS1, OR5AU1, OR5B12, OR5B17, OR5B2, OR5B21, OR5B3, OR5BS1, OR5C1, OR5D13, OR5D14, OR5D16, OR5D18, OR5F1, OR5G3, OR5H1, OR5H14, OR5H15, OR5H2, OR5H6, OR5H8, OR5I1, OR5J2, OR5K1, OR5K2, OR5K3, OR5K4, OR5L1, OR5L2, OR5M1, OR5M10, OR5M11, OR5M3, OR5M8, OR5M9, OR5P2, OR5P3, OR5T1, OR5T2
- OR5T3, OR5V1, OR5W2, OR6A2, OR6B1, OR6B2, OR6B3, OR6C1, OR6C2, OR6C3, OR6C4, OR6C6, OR6C65, OR6C68, OR6C70, OR6C74, OR6C75, OR6C76, OR6F1, OR6J1, OR6K2, OR6K3, OR6K6, OR6M1, OR6N1, OR6N2, OR6P1, OR6Q1, OR6S1, OR6T1, OR6V1, OR6X1, OR6Y1, OR7A10, OR7A17, OR7A2P, OR7A5, OR7C1, OR7C2, OR7D2, OR7D4, OR7E24, OR7G1, OR7G2, OR7G3, OR8A1, OR8B12, OR8B2, OR8B3, OR8B4
- OR8B8, OR8D1, OR8D2, OR8D4, OR8G1, OR8G2P, OR8G3, OR8G5, OR8H1, OR8H2, OR8H3, OR8I2, OR8J1, OR8J2, OR8J3, OR8K1, OR8K3, OR8K5, OR8S1, OR8U1, OR8U3, OR8U8, OR8U9, OR9A1P, OR9A2, OR9A4, OR9G1, OR9G4, OR9G9, OR9H1, OR9I1, OR9K2, OR9Q1, OR9Q2, OSCAR, OSMR, OXER1, OXGR1, OXTR, P2RX1, P2RX2, P2RX3, P2RX4, P2RX5, P2RX6, P2RX7, P2RY1, P2RY10, P2RY11, P2RY12
- P2RY13, P2RY14, P2RY2, P2RY4, P2RY6, P2RY8, PATE1, PATE4, PAX8, PDGFRA, PDGFRB, PDGFRL, PECAM1, PIGR, PKD1, PKD1L3, PKD2L1, PLXNA1, PLXNA2, PLXNA3, PLXNA4, PLXNB1, PLXNB2, PLXNB3, PLXNC1, PLXND1, PPARG, PRLHR, PRLR, PROKR1, PROKR2, PRRT1, PSCA, PTAFR, PTCH1, PTCH2, PTGDR, PTGDR2, PTGER1, PTGER2, PTGER3, PTGER4, PTGFR, PTGIR, PTH1R, PTH2R, PTK7, PTPN6, PTPRA, PTPRB
- PTPRC, PTPRD, PTPRE, PTPRF, PTPRG, PTPRH, PTPRK, PTPRM, PTPRN2, PTPRO, PTPRR, PTPRT, PTPRU, PTPRZ1, Q9BZC5, QRFPR, RAMP1, RAMP2, RAMP3, RET, RGR, RHO, ROBO1, ROBO2, ROR1, ROR2, RORB, ROS1, RRH, RTN4R, RXFP1, RXFP2, RXFP3, RXFP4, RYK, S1PR1, S1PR2, S1PR3, S1PR4, S1PR5, SCARB2, SCARF1, SCN7A, SCTR, SELE, SEMA4D, SHISA7, SIGLEC8, SIGMAR1, SLAMF1
- SLC22A17, SLC39A9, SLURP1, SLURP2, SMO, SNX6, SOCS4, SOCS5, SORCS1, SORCS2, SORCS3, SORL1, SORT1, SOSTDC1, SPDYE11, SPHK1, SPHK2, SPN, SSTR1, SSTR2, SSTR3, SSTR4, SSTR5, SUCNR1, TAAR1, TAAR2, TAAR3P, TAAR5, TAAR6, TAAR8, TAAR9, TACR1, TACR2, TACR3, TAPT1, TAS1R1, TAS1R2, TAS1R3, TAS2R1, TAS2R10, TAS2R13, TAS2R14, TAS2R16, TAS2R19, TAS2R2, TAS2R20, TAS2R3, TAS2R30, TAS2R31, TAS2R33
- TAS2R36, TAS2R38, TAS2R39, TAS2R4, TAS2R40, TAS2R41, TAS2R42, TAS2R43, TAS2R45, TAS2R46, TAS2R5, TAS2R50, TAS2R60, TAS2R7, TAS2R8, TAS2R9, TBXA2R, TEK, TGFA, TGFBR1, TGFBR2, TGFBR3, TGFBR3L, THBD, TIE1, TLR1, TLR10, TLR2, TLR3, TLR4, TLR5, TLR6, TM2D1, TMEM35A, TMEM63A, TMEM63B, TMEM63C, TMIGD3, TNF, TNFRSF10A, TNFRSF10B, TNFRSF10C, TNFRSF10D, TNFRSF11A, TNFRSF14, TNFRSF18, TNFRSF19, TNFRSF1A, TNFRSF1B, TNFRSF25
- TNFRSF4, TNFRSF8, TPRA1, TREM1, TREM2, TREML1, TRGC2, TRHR, TRPA1, TRPV1, TRPV4, TSG101, TSHR, TSPAN12, TYRO3, UNC5A, UNC5B, UNC5C, UNC5CL, UNC5D, UTS2R, VEGFA, VIPR1, VIPR2, VLDLR, VN1R1, VN1R17P, VN1R2, VN1R3, VN1R4, VN1R5, VPS25, XCR1, ZACN, ZFYVE28, ZGPAT, ZNF219

Category: transmembrane